EC 2.1.1.146: (iso)eugenol O-methyltransferase

Class: Transferases (EC 2.-.-.-) > Transferring one-carbon groups (EC 2.1.-.-) > Methyltransferases (EC 2.1.1.-)
Reaction catalysed:
- (E)-isoeugenol + S-adenosyl-L-methionine = (E)-isomethyleugenol + S-adenosyl-L-homocysteine + H(+)
Rhea reactions: (E)-isoeugenol + S-adenosyl-L-methionine = (E)-isomethyleugenol + S-adenosyl-L-homocysteine + H(+) (RHEA:17081); eugenol + S-adenosyl-L-methionine = O-methyleugenol + S-adenosyl-L-homocysteine + H(+) (RHEA:80551); chavicol + S-adenosyl-L-methionine = O-methylchavicol + S-adenosyl-L-homocysteine + H(+) (RHEA:80583)
Comments:
- Acts on eugenol and chavicol as well as isoeugenol.
Pathways recorded on its proteins:
- Aromatic compound metabolism; phenylpropanoid biosynthesis (2)

Swiss-Prot proteins (4 in 3 organisms):
- Clarkia breweri (Fairy fans) (Eucharidium breweri): IEMT1 (O04385)
- Ocimum basilicum (Sweet basil): CVOMT1 (Q93WU3), EOMT1 (Q93WU2)
- Sorghum bicolor (Sorghum) (Sorghum vulgare): EOMT (A8QW52)
